TACR1: innate immunity interactions
Curated in InnateDB. Organism: Homo sapiens.

- GPRASP1 interacts with TACR1 (physical association). pull down, PMID 15452121
- SNX1 interacts with TACR1 (physical association). pull down, PMID 15452121